RANBP17 (Homo sapiens): relations recorded in Comparative Toxicogenomics Database
Gene-to-gene relations here were derived automatically, often by joining two papers through a shared chemical. They need not mean that one gene acts on the other.

RANBP17 has its expression controlled by NOG [PMID 27188386].
RANBP17 is affected by Aflatoxin B2 alpha [PMID 30157460]; Arsenic [PMID 36861143]; CGP 52608 [PMID 28238834]; aflatoxin B1 [PMID 30157460]; aristolochic acid A [PMID 33212167]; benzo[a]pyrene [PMID 27901495, 30157460]; benzo[e]pyrene [PMID 30157460]; cisplatin [PMID 27392435]; dorsomorphin [PMID 27188386]; leflunomide [PMID 28988120]; methapyrilene [PMID 30157460]; testosterone [PMID 33359661]; valproic acid [PMID 24383497, 26272509, 27188386].
RANBP17 is in a complex with RORA.